Pathway figure: Cancer-suppressive inflammation
Paper: A model for cancer-suppressive inflammation. Ole Audun Werner Haabeth, et al. Oncoimmunology. 2012 Oct 1;1(7):1146-1155. PMC3494627, F3
Possible Homo sapiens genes, matched automatically to the figure's text: IL1B, MYD88, TRAF6

Caption: Figure 3. IL-1RI and TLRs share a common intracellular signaling pathway. Mature IL-1α and IL-1β mediate their functions by binding to the same IL-1 receptor I (IL-1RI) which is present on the surface of most cells (1a). Pathogen-associated molecular patterns (PAMP) and damage/danger-associated molecular patterns (DAMP) bind to Toll-like receptors (TLRs) (1b). IL-1RI and TLRs share a common intracellular signaling pathway (2), which leads to activation of NFκB and hence to the production of pro-inflammatory cytokines, such as IL-1α, IL-1β, IL-6 and TNFα (3). Therefore, IL-1α and IL-1β function within positive feedback loops in inflammation. Because of this common signaling pathway, IL-1α and IL-1β operate as natural adjuvants, mimicking the detection of microbial products by TLRs. MyD88, Myeloid Differentiation primary response gene 88; TRAF6, TNF receptor associated factor 6.
